Organism: Pisum sativum (Garden pea) (Lathyrus oleraceus)

Member: Serine hydroxymethyltransferase, mitochondrial, UniProt P34899, EC 2.1.2.1
  (6R)-5,10-methylene-5,6,7,8-tetrahydrofolate + glycine + H2O = (6S)-5,6,7,8-tetrahydrofolate + L-serine [RHEA:15481]
  Cofactors: pyridoxal 5'-phosphate
  Location: Mitochondrion
  Function: Catalyzes the interconversion of serine and glycine.

Pathway: tetrahydrofolate interconversion (one-carbon metabolism) in Pisum sativum (Garden pea) (Lathyrus oleraceus).
